methanogen homoaconitase
Rhea reaction RHEA:68420

Enzyme classification: EC 4.2.1.114, methanogen homoaconitase
Equation: cis-(homo)3aconitate + H2O = (2R,3S)-iso(homo)3citrate
Left side:
- cis-(homo)3aconitate [cis-trihomoaconitate(3−)]: CHEBI:72712; formula C9H9O6, charge -3; SMILES O=C([O-])/C=C(/CCCCC(=O)[O-])C(=O)[O-]
- H2O [water]: CHEBI:15377; formula H2O, charge 0; SMILES O
Right side:
- (2R,3S)-iso(homo)3citrate [(−)-threo-isotrihomocitrate(3−)]: CHEBI:177881; formula C9H11O7, charge -3; SMILES O=C([O-])CCCC[C@H](C(=O)[O-])[C@@H](O)C(=O)[O-]
Reaction SMILES (left to right): O=C([O-])/C=C(/CCCCC(=O)[O-])C(=O)[O-].[H]O[H]>>O=C([O-])CCCC[C@H](C(=O)[O-])[C@@H](O)C(=O)[O-]
Status: approved, chemically balanced.
Cross-references: MetaCyc R217-RXN; KEGG R10396

Enzymes curated in Swiss-Prot (9 proteins, 4 organisms):
- Methanocaldococcus jannaschii (strain ATCC 43067 / DSM 2661 / JAL-1 / JCM 10045 / NBRC 100440) (Methanococcus jannaschii): hacA, Methanogen homoaconitase large subunit (Q58409; physiological direction left-to-right; experimental; PMID:18765671); hacB, Methanogen homoaconitase small subunit (Q58667; physiological direction left-to-right; experimental; PMID:18765671)
- Methanosarcina acetivorans (strain ATCC 35395 / DSM 2834 / JCM 12185 / C2A): hacB1, Methanogen homoaconitase small subunit 1 (Q8TJM9; physiological direction left-to-right; by similarity); hacA, Probable methanogen homoaconitase large subunit (Q8TLF1; physiological direction left-to-right; by similarity); hacB2, Methanogen homoaconitase small subunit 2 (Q8TRF7; physiological direction left-to-right; by similarity)
- Methanosarcina mazei (strain ATCC BAA-159 / DSM 3647 / Goe1 / Go1 / JCM 11833 / OCM 88) (Methanosarcina frisia): hacB, Methanogen homoaconitase small subunit (Q8PZ49; physiological direction left-to-right; by similarity); hacA, Probable methanogen homoaconitase large subunit (Q8PZT3; physiological direction left-to-right; by similarity)
- Methanothermobacter thermautotrophicus (strain ATCC 29096 / DSM 1053 / JCM 10044 / NBRC 100330 / Delta H) (Methanobacterium thermoautotrophicum): hacB, Methanogen homoaconitase small subunit (O26917; physiological direction left-to-right; by similarity); hacA, Probable methanogen homoaconitase large subunit (O27668; physiological direction left-to-right; by similarity)

Literature: PMID:18765671
